Transferred to 3.4.21.89
EC 3.4.99.36
Class: Hydrolases > Acting on peptide bonds (peptidases) > Endopeptidases of unknown catalytic mechanism (sub-subclass is currently empty)

Comment
- Transferred entry: leader peptidase. Now EC 3.4.21.89, signal peptidase I

History
- EC 3.4.99.36 created 1984, deleted 1995
